EC 3.5.1.49: formamidase

Reaction catalysed:
- formamide + H2O = formate + NH4(+)
Other names: Formamide amidohydrolase
Comments:
- Also acts, more slowly, on acetamide, propanamide and butanamide.
Class: Hydrolases (EC 3.-.-.-) > Acting on carbon-nitrogen bonds, other than peptide bonds (EC 3.5.-.-) > In linear amides (EC 3.5.1.-)
Rhea reactions: formamide + H2O = formate + NH4(+) (RHEA:21948)

Swiss-Prot proteins (29 in 29 organisms):
- Bacillus anthracis: amiF (P59700)
- Bacillus anthracis (strain A0248): amiF (C3P6U6)
- Bacillus anthracis (strain CDC 684 / NRRL 3495): amiF (C3LI05)
- Bacillus cereus (strain 03BB102): amiF (C1EPV3)
- Bacillus cereus (strain AH820): amiF (B7JK27)
- Bacillus cereus (strain ATCC 14579 / DSM 31 / CCUG 7414 / JCM 2152 / NBRC 15305 / NCIMB 9373 / NCTC 2599 / NRRL B-3711): amiF (P59701)
- Bacillus cereus (strain B4264): amiF (B7H6S5)
- Bacillus cereus (strain G9842): amiF (B7IVH6)
- Bacillus cereus (strain Q1): amiF (B9IW18)
- Bacillus cereus (strain ZK / E33L): amiF (Q635Y7)
- Bacillus thuringiensis (strain Al Hakam): amiF (A0RHV8)
- Bacillus thuringiensis subsp. konkukian (strain 97-27): amiF (Q6HEM5)
- Bradyrhizobium diazoefficiens (strain JCM 10833 / BCRC 13528 / IAM 13628 / NBRC 14792 / USDA 110): amiF (Q89H51)
- Bradyrhizobium sp. (strain ORS 278): amiF (A4Z3G9)
- Gillisella ampelina (strain ATCC BAA-846 / DSM 112012 / S4) (Agrobacterium vitis): amiF (B9K1J4)
- Helicobacter acinonychis (strain Sheeba): amiF (Q17WY3)
- Helicobacter pylori (strain ATCC 700392 / 26695) (Campylobacter pylori): amiF (O25836)
- Helicobacter pylori (strain DSM 105292 / G27): amiF (B5Z8N3)
- Helicobacter pylori (strain HPAG1): amiF (Q1CS25)
- Helicobacter pylori (strain J99 / ATCC 700824) (Campylobacter pylori J99): amiF (Q9ZJY8)
- Helicobacter pylori (strain P12): amiF (B6JN78)
- Helicobacter pylori (strain Shi470): amiF (B2UV01)
- Methylophilus methylotrophus (Bacterium W3A1): fmdA (Q50228)
- Nitratidesulfovibrio vulgaris (strain ATCC 29579 / DSM 644 / CCUG 34227 / NCIMB 8303 / VKM B-1760 / Hildenborough) (Desulfovibrio vulgaris): amiF (Q72CW9)
- Nitratidesulfovibrio vulgaris (strain DP4) (Desulfovibrio vulgaris): amiF (A1VEP0)
- Photorhabdus laumondii subsp. laumondii (strain DSM 15139 / CIP 105565 / TT01) (Photorhabdus luminescens subsp. laumondii): amiF (Q7N278)
- Pseudomonas syringae pv. syringae (strain B728a): amiF (Q4ZXA2)
- Pseudomonas syringae pv. tomato (strain ATCC BAA-871 / DC3000): amiF (Q887D9)
- Schizosaccharomyces pombe (strain 972 / ATCC 24843) (Fission yeast): SPAC869.04 (Q9URY7)
